Capsaicin
Aphis gossypii, Comparative Toxicogenomics Database, MeSH D002211

Capsaicin binds to protein:
- GSTS1 (PMID 25512683)
